# Shokyoshashinto
KEGG drug D09113

[Properties]
  Component: Pinellia tuber, Ginseng, Scutellaria root, Glycyrrhiza, Jujube, Coptis rhizome, Processed ginger, Ginger

[Efficacy]
  Analgesic, Antidiarrheal, Anti-emetic, Digestant, Stomachic

[Classification]
  Classification of Japanese OTC drugs > Kampo preparations > 78 Kampo formulas (210 formulas)
  Risk category of Japanese OTC drugs > Second-class OTC drugs > TCM formulas > Shokyoshashinto
  Traditional Chinese Medicine in Japan > Formulas > Formulas for stomach > Antidiarrheal and antiemetic formulas

[Cross-references]
  PubChem: 96025793
